OptFlux repository model iCce806: Starch and Sucrose Metabolism
Organism: an organism that the file does not name
6 reactions and 13 genes.

reaction | equation | compartment | EC | gene rule | PMID
r_CELLSYN: Cellulose_synthase | UDPglucose → Cellulose + H+ + UDP | cytosol | 2.4.1.12 | cce_1003 | -
r_UDPGD: UDPglucose 6 dehydrogenase | H2O + 2 NAD+ + UDPglucose ⇌ 3 H+ + 2 Nicotinamide adenine dinucleotide reduced + UDP D glucuronate | cytosol | 1.1.1.22 | cce_3423 | -
r_GBEZY: 1 4 alpha glucan branching enzyme | 1 4 alpha D Glucan → Glycogen | cytosol | 2.4.1.18 | (cce_0807) or (cce_1806) or (cce_2248) or (cce_4595) | -
r_GLCP: glycogen_phosphorylase | Glycogen + Phosphate → D Glucose 1 phosphate | cytosol | 2.4.1.1 | (cce_5186) or (cce_1603) or (cce_1629) | -
r_GLGC: glucose 1 phosphate adenylyltransferase | ATP + D Glucose 1 phosphate + H+ → ADPglucose + Diphosphate | cytosol | 2.7.7.27 | (cce_2658) or (cce_0987) | -
r_GLCS2: glycogen synthase ADPGlc | ADPglucose → 1 4 alpha D Glucan + ADP + H+ | cytosol | 2.4.1.21 | (cce_3396) or (cce_0890) | -

Genes: cce_1003, cce_0807, cce_1806, cce_2248, cce_4595, cce_5186, cce_1603, cce_1629, cce_3396, cce_0890, cce_2658, cce_0987, cce_3423